Fam3a mouse PMID:32279581
Organism: Mus musculus
Type: Gene Ontology causal activity model

Activities in causal order:
1. activity of Fam3a [mutant phenotype: PMID 32279581]
   is causally upstream of or within artery smooth muscle contraction [mutant phenotype: PMID 32279581]

2. activity of Fam3a [mutant phenotype: PMID 32279581]
   is causally upstream of or within step 3 (regulation of blood pressure) [mutant phenotype: PMID 32279581]

3. regulation of blood pressure
   happens during: response to angiotensin [PMID 32279581]

4. activity of Fam3a [mutant phenotype: PMID 32279581]
   is causally upstream of or within step 5 (blood vessel remodeling) [mutant phenotype: PMID 32279581]

5. blood vessel remodeling
   happens during: response to angiotensin [PMID 32279581]

6. activity of Fam3a [mutant phenotype: PMID 32279581]
   is causally upstream of or within step 7 (artery smooth muscle contraction) [mutant phenotype: PMID 32279581]

7. artery smooth muscle contraction
   happens during: response to angiotensin [PMID 32279581]

8. activity of Fam3a [mutant phenotype: PMID 32279581]
   is causally upstream of or within step 9 (heart development) [mutant phenotype: PMID 32279581]

9. heart development
   happens during: response to angiotensin [PMID 32279581]

10. activity of Fam3a [mutant phenotype: PMID 32279581]
   is causally upstream of or within response to angiotensin [mutant phenotype: PMID 32279581]

Gene products: Fam3a